Signaling cascades that regulate A
High regulatability favors genetic selection in SLC18A2, a vesicular monoamine transporter essential for life. Zhicheng Lin, et al. FASEB J. 2010 Jul;24(7):2191-2200. PMC2887259, Figure 5

Signaling cascades that regulate A. Green asterisks, agents that regulated A (see ); red boxes, major hubs each with ≥4 interactions; thick aquamarine lines, canonical pathways; thin green arrows, activation; thin red arrows, inhibition; thin gray arrows, unspecified; X, pathway that was not supported by the data from this study. Oxidative stress-related (MPP+ and 6-OHDA) pathways are not included. Bottom rectangle: schematic diagram of SLC18A2 regulated by TFs, including CREB1 and others (indicated by question mark) such as those indicated in ; CRE (green), cAMP-responsive element; black arrows, unknown links between TFs and pathways. Pathways analysis was performed with MetaCore .

Automatic matches of the figure's words to Homo sapiens gene names (unchecked): IGF1, IRS1, GAB2, VIP, BDKRB2, GSK3B, CA1, CAT, TRAF2, FYN, ELK1, SLC18A2
